Caption: Analysis of heme biosynthesis pathway using genome and transcriptome data. This pathway consists of genes that mapped to that of Arabidopsis thaliana col heme biosynthesis I embedded within Plant Metabolic Network database. At the genome level, all ten genes were present whereas only eight genes (labeled with red box) were detected at transcript level for Rafflesia cantleyi. Using our assembled Arabidopsis transcriptome, all ten genes required in this process were retrieved.
Paper: Comparative analysis of nucleus-encoded plastid-targeting proteins in Rafflesia cantleyi against photosynthetic and non-photosynthetic representatives reveals orthologous systems with potentially divergent functions. Siuk-Mun Ng, et al. Sci Rep. 2018;8:17258. PMC6250676, Figure 3
Pathway figure: Analysis of heme biosynthesis pathway using genome and transcriptome data
